CIAO2B: pathway-derived functional interactions
Reactome functional interaction network. Organism: Homo sapiens.

CIAO2B acts on [catalysis] BRIP1, ERCC2, NUBP1, NUBP2, POLD1, RTEL1.
CIAO2B is functionally linked, without direction, to [same complex] CIAO1, CIAO3, MMS19.